(3E,8Z,11Z,14Z)-eicosatetraenoyl-CoA = (2E,8Z,11Z,14Z)-eicosatetraenoyl-CoA
Rhea reaction RHEA:84855

Left side:
- (3E,8Z,11Z,14Z)-eicosatetraenoyl-CoA [(3E,8Z,11Z,14Z)-icosatetraenoyl-CoA(4−)]: CHEBI:233777; formula C41H62N7O17P3S, charge -4; SMILES CCCCC/C=C\C/C=C\C/C=C\CCC/C=C/CC(=O)SCCNC(=O)CCNC(=O)[C@H](O)C(C)(C)COP(=O)([O-])OP(=O)([O-])OC[C@H]1O[C@@H](n2cnc3c(N)ncnc32)[C@H](O)[C@@H]1OP(=O)([O-])[O-]
Right side:
- (2E,8Z,11Z,14Z)-eicosatetraenoyl-CoA [(2E,8Z,11Z,14Z)-icosatetraenoyl-CoA(4−)]: CHEBI:76412; formula C41H62N7O17P3S, charge -4; SMILES CCCCC/C=C\C/C=C\C/C=C\CCCC/C=C/C(=O)SCCNC(=O)CCNC(=O)[C@H](O)C(C)(C)COP(=O)([O-])OP(=O)([O-])OC[C@H]1O[C@@H](n2cnc3c(N)ncnc32)[C@H](O)[C@@H]1OP(=O)([O-])[O-]
Reaction SMILES (left to right): CCCCC/C=C\C/C=C\C/C=C\CCC/C=C/CC(=O)SCCNC(=O)CCNC(=O)[C@H](O)C(C)(C)COP(=O)([O-])OP(=O)([O-])OC[C@H]1O[C@@H](N2C=NC3=C2N=CN=C3N)[C@H](O)[C@@H]1OP(=O)([O-])[O-]>>CCCCC/C=C\C/C=C\C/C=C\CCCC/C=C/C(=O)SCCNC(=O)CCNC(=O)[C@H](O)C(C)(C)COP(=O)([O-])OP(=O)([O-])OC[C@H]1O[C@@H](N2C=NC3=C2N=CN=C3N)[C@H](O)[C@@H]1OP(=O)([O-])[O-]
Status: preliminary, chemically balanced.
Comment: Inferred from experimental evidence in parent RHEA:45228.
Specific form of: a (3E)-enoyl-CoA = a 4-saturated (2E)-enoyl-CoA (RHEA:45228)

Literature: PMID:10760462, PMID:35951481
